ZBIT Bioinformatics Toolbox: A Web-Platform for Systems Biology and Expression Data Analysis
ZBIT Bioinformatics Toolbox: A Web-Platform for Systems Biology and Expression Data Analysis. Michael Römer, et al. PLoS One. 2016;11(2):e0149263. PMC4801062, Fig 3

(a) Predefined Galaxy workflow for creation of kinetic models from BioPAX files. BioPAX files are used by many pathway databases to describe pathways and qualitative relations of molecules. BioPAX2SBML is used to convert the BioPAX encoded pathway to a draft SBML model. SBMLsqueezer infers reaction equations and kinetic rate laws for the relations defined in the resulting SBML model. SBML2LaTeX creates a human-readable report for model inspection to facilitate interpretation and curation. (b) Subnetwork of the SBML model of the ceramide signaling pathway. This network represents a small part of the full ceramide signaling pathway that is involved in creation and degradation of ceramide. This network contains four reversible reactions (dark gray squares) and 13 reactants. The black arrows indicate the participation of reactants in reactions. Blue lines indicate enzymatic behavior of reactants. The reaction highlighted in red degrades ceramide to sphingosine and fatty acid and is catalyzed by Platelet-derived growth factor subunit A (PDGFA). This network was created with CySBML [] from the draft SBML model generated by SBMLsqueezer. For the full model see . (c) Reaction equation for ceramide degradation. SBML2LaTeX creates reaction equations for all reactions in the PDF report. This reaction degrades ceramide to sphingosine and fatty acid and is catalyzed by PDGFA. The reaction is also part of the subnetwork shown in (b) and is highlighted in red.

Candidate Homo sapiens genes, from OCR of the figure and alias matching: PDF, PDGFA, SMPD3, EGF
